KIF20B: innate immunity interactions
Curated in InnateDB. Organism: Homo sapiens.

- KIF20B interacts with ELAVL1 (physical association; KIF20B rna). anti bait coimmunoprecipitation, epithelial cell, cervical cancer cell line, PMID 19322201